Relations of Homo sapiens FAAP24 in Comparative Toxicogenomics Database, through Pathway Commons

FAAP24 is affected by N(alpha)-methyl-L-tryptophan [PMID 31054353]; benzo[a]pyrene [PMID 20064835, 20106945, 27901495, 32234424]; butanal [PMID 26079696]; cisplatin [PMID 27392435]; copper(II) sulfate [PMID 19549813]; formaldehyde [PMID 23649840]; leflunomide [PMID 28988120]; methyl methanesulfonate [PMID 23649840]; paracetamol [PMID 22230336, 33387578]; propanal [PMID 26079696]; sodium arsenite [PMID 29361514, 34032870]; sunitinib [PMID 31533062].